Reaction: H(+) (MNXM1) + ADP (MNXM40333) + (2E)-geranyl phosphate (MNXM731876) = ATP (MNXM3) + (2E)-geraniol (MNXM740315)
Mass and charge balanced.
Compounds:
- H(+) (MNXM1; mnx:PROTON), H, charge 1, SMILES [H+]
- ADP (MNXM40333; chebi:456216), C10H12N5O10P2, charge -3, SMILES NC1=NC=NC2=C1N=CN2[C@@H]1O[C@H](COP(=O)([O-])OP(=O)([O-])[O-])[C@@H](O)[C@H]1O
- (2E)-geranyl phosphate (MNXM731876; chebi:88107), C10H17O4P, charge -2, SMILES CC(C)=CCC/C(C)=C/COP(=O)([O-])[O-]
- ATP (MNXM3; chebi:30616), C10H12N5O13P3, charge -4, SMILES NC1=NC=NC2=C1N=CN2[C@@H]1O[C@H](COP(=O)([O-])OP(=O)([O-])OP(=O)([O-])[O-])[C@@H](O)[C@H]1O
- (2E)-geraniol (MNXM740315; chebi:17447), C10H18O, charge 0, SMILES CC(C)=CCC/C(C)=C/CO

The same reaction in each source database:
- MetaCyc: ATP + geraniol => ADP + geranyl monophosphate + H+
- Rhea: (2E)-geraniol + ATP = (2E)-geranyl phosphate + ADP + H(+)
- ModelSEED: ATP + Geraniol = ADP + H+ + (E)-geranyl phosphate

Names: RXN-12307.c; farnesol kinase
EC numbers: 2.7.1.-; 2.7.1.216 (farnesol kinase)
Source identifiers: MetaCyc RXN-12307, Rhea 61660, ModelSEED rxn22767
MetaNetX MNXR117481
